Reaction: neral (MNXM1368414) + NADP(+) (MNXM5) = NADPH (MNXM738702) + Phellandral (MNXM74856)
Not balanced or not checked.
Compounds:
- neral (MNXM1368414; chebi:29020), C10H16O, charge 0, SMILES CC(C)=CCC/C(C)=C\C=O
- NADP(+) (MNXM5; chebi:58349), C21H25N7O17P3, charge -3, SMILES NC(=O)C1=CC=C[N+]([C@@H]2O[C@H](COP(=O)([O-])OP(=O)([O-])OC[C@H]3O[C@@H](N4C=NC5=C4N=CN=C5N)[C@H](OP(=O)([O-])[O-])[C@@H]3O)[C@@H](O)[C@H]2O)=C1
- NADPH (MNXM738702; chebi:57783), C21H26N7O17P3, charge -4, SMILES NC(=O)C1=CN([C@@H]2O[C@H](COP(=O)([O-])OP(=O)([O-])OC[C@H]3O[C@@H](N4C=NC5=C4N=CN=C5N)[C@H](OP(=O)([O-])[O-])[C@@H]3O)[C@@H](O)[C@H]2O)C=CC1
- Phellandral (MNXM74856; chebi:167401), C10H16O, charge 0, SMILES CC(C)C1CC=C(C=O)CC1

The same reaction in each source database:
- ModelSEED: NADP + H+ + Neral = NADPH + 4-isopropylcyclohexenecarbaldehyde

Names: alcohol dehydrogenase [NAD(P)+]; ALCOHOL-DEHYDROGENASE-NADP+-RXN.c.metaexp.CPD-12467_CPD-9762_NADP_NADPH; alcohol dehydrogenase [NAD(P)]; alcohol:NAD(P)+ oxidoreductase; aldehyde reductase (NADPH/NADH); retinal reductase; alcohol dehydrogenase [NAD(P)(+)]
EC numbers: 1.1.1.71 (alcohol dehydrogenase [NAD(P)(+)])
Source identifiers: ModelSEED rxn35912
MetaNetX MNXR181248
